glutathione-glutaredoxin system

Organism: Saccharomyces cerevisiae S288C
Source: YeastPathways SGD 22.5

Reaction steps:
1. reaction without a stored equation (RXN3O-547)
   follows step 3
2. glutathione disulfide + NADPH + H+ => 2 glutathione + NADP+ (EC 1.8.1.7; GLUTATHIONE-REDUCT-NADPH-RXN)
   enzyme: glutathione oxidoreductase, encoded by GLR1 (YPL091W)
   enzyme: glutathione-disulfide reductase, encoded by GRX6 (YDL010W), GRX7 (YBR014C), GRX8 (YLR364W)
   follows step 3
3. 2 glutathione + an oxidized glutaredoxin => glutathione disulfide + a reduced glutaredoxin (EC 1.8.4; PRODISULFREDUCT-A-RXN; spontaneous)
   part of the overall reaction 2 glutathione + a protein with a disulfide bond => glutathione disulfide + a protein with reduced L-cysteine residues
   enzyme: monothiol glutaredoxin, encoded by GRX3 (YDR098C), GRX5 (YPL059W)
   enzyme: protein-disulfide reductase (glutathione), encoded by GRX1 (YCL035C)
   follows step 1

Genes (9): GLR1, GRX6, GRX7, GRX8, GRX3, GRX5, GRX1, GRX2, GRX4

Identifier: PWY3O-592
Synonyms: glutathione-glutaredoxin pathway
Pathway class: Reductant Biosynthesis
Evidence: experimental
References: PMID 2668278, 11169096, 11898418

Summary:
The glutathione/glutaredoxin and thioredoxin systems help maintain the reduced environment of the cell and play a significant role in defending the cell against oxidative stress. They also have been proposed to play a role in DNA synthesis, protein folding and regulation, and sulfur metabolism [PMID 11169096, 2668278].

Glutaredoxins and thioredoxins are small heat-stable proteins that can reduce disulfides by way of conserved cysteines. Glutaredoxins catalyze reductions of intracellular disulfides or glutathione-mixed disulfides in a coupled system with glutathione, NADPH and glutathione reductase. Unlike the thioredoxin system where oxidized thioredoxin disulfide is reduced directly by thioredoxin reductase with electrons from NADPH, oxidized glutaredoxin is reduced by glutathione with electrons donated by NADPH [PMID 2668278].

Yeast, similar to bacteria, plants, and humans have monothiol and dithiol glutaredoxins with the conserved active site motif Cys-Pro-Tyr-Cys and Cys-Gly-Phe-Ser, respectively [PMID 11898418]. Monothiol glutaredoxins (Grx-SH) catalyze the reduction of thiol-glutathione mixed disulfides (Protein-S-S-G) only, while dithiol glutaredoxins (Grx-(SH)2) reduce both protein disulfides (Protein-S2) and GSH-mixed disulfides (Protein-S-S-G) [PMID 11898418].

Five glutaredoxins have been identified in S. cerevisiae, two dithiol glutaredoxins, Grx1p and Grx2p, and three monothiol glutaredoxins, Grx3p, Grx4p, and Grx5p [PMID 11898418]. All five glutaredoxins participate in the response against oxidative stress [PMID 9571241, 10567543]. GRX1 and GRX2 mutants are sensitive to the oxidants superoxide anions and hydrogen peroxide respectively, suggesting that they have different roles in protecting the cells [PMID 9571241]. The defensive roles of Grx1p and Grx2p may overlap with those of the cytosolic thioredoxins, Trx1p and Trx2p as at least one Grx1p/Grx2p glutaredoxin or one Trx1p/Trx2p thioredoxin is required for yeast cell viability [PMID 10844700]. Although GRX3 and GRX4 mutants do not have strong sensitivity to oxidants, mutants lacking GRX5 do. GRX5 mutants also have increased protein oxidative damage, growth defects in minimal medium, and inability for respiratory growth [PMID 10567543]. Grx5p has also been found to be a mitochondrial glutaredoxin required for the activity of iron/sulfur enzymes [PMID 11950925].
